Caption: Dexamethasone (Dex) induces the osteogenic differentiation of stem cells by increasing the transcription of FHL-2. Binding of FHL-2 to β-catenin potentiates the transport of β-catenin to the nucleus, where it binds TCF/LEF-1 (T-cell factor/lymphoid enhancer factor) and leads to the transcription of Runx2. Dex also contributes to osteogenic differentiation by increasing the expression of the Runx2 co-activator TAZ. Additionally, Dex treatment induces the expression of the gene encoding MKP-1 (a component of the mitogen-activated protein kinase (MAPK) signaling pathway), which dephosphorylates and thereby activates the key transcription factor Runx2 via extracellular related kinase (ERK) signaling. The addition of ascorbic acid (Asc) facilitates osteogenic differentiation by increasing secretion of collagen type I (Col1), resulting in increased binding of α2β1 integrins to Col1. This leads to the phosphorylation of ERK1/2 in the MAPK signaling pathway, and a subsequent translocation of P-ERK1/2 to the nucleus where it activates Runx2 by phosphorylation. Abbreviations: ECM, extracellular matrix; +OH, hydroxylation; MEK, MAPK/ERK Kinase; FAK, Focal Adhesion Kinase; P, phosphate.
Paper: Effects of dexamethasone, ascorbic acid and β-glycerophosphate on the osteogenic differentiation of stem cells in vitro. Fabian Langenbach, et al. Stem Cell Res Ther. 2013;4(5):117-117. PMC3854789, F1
Pathway figure: Dexamethasone (Dex) induces the osteogenic differentiation of stem cells by increasing the transcription of FHL-2
